Organism: Homo sapiens

Components:
1. S100A8 (Protein S100-A8, UniProt P05109)
2. S100A9 (Protein S100-A9, UniProt P06702)
3. NOS2 (Nitric oxide synthase, inducible, UniProt P35228)

EC: 1.14.13.39
Rhea reactions: RHEA:19897
Evidence: physical interaction evidence used in manual assertion (ECO:0000353); intact:EBI-10091946
References: PMID 25417112

Complex: iNOS-S100A8/A9 complex
Complex Portal accession: CPX-52

Stimulus-inducible, S-nitrosylase complex which S-nitrosylates cysteine residues in target proteins, a principal mechanism of nitric oxide (NO)-mediated signal transduction. S100A9 acts both as an adaptor linking NOS2 to its target via protein-protein interaction and as a transnitrosylase that transfers the nitric oxide moiety from NOS2 to its target, via its own S-nitrosylated Cys-3. S100A8 interacts with the target and dictates site-specificity of the S-nitrosylase complex by [I/L]-X-C-X2-[D/E] motif recognition. S100A8 binding induces a conformational change in the target protein and restricts transfer of NO from S100A9 to the motif-associated cysteine. Stimulated by oxidised LDL (CHEBI:60151) and interferon-gamma.

Gene Ontology: peptidyl-cysteine S-nitrosylase activity (GO:0035605); nitric oxide mediated signal transduction (GO:0007263); nitric oxide binding (GO:0070026); iNOS-S100A8/A9 complex (GO:1990657)